MNXR177394: RXN-9073.c

Reaction: 1,3,4,6,8,15-Hexahydroxy-10,13-dimethyl-dibenzo[a,o]perylene-7,16-dione = Hypericin
Not balanced or not checked.

The same reaction in each source database:
- ModelSEED rxn25351 (RXN-9073.c): 1,3,4,6,8,15-Hexahydroxy-10,13-dimethyl-dibenzo[a,o]perylene-7,16-dione = 2 H+ + Hypericin
